# Uncharacterized protein DinQ (dinQ, b4613, UniProt A5A624)

Organism: Escherichia coli K-12 MG1655
General function: cellular response to DNA damage stimulus

## Gene Ontology
Function: cellular response to DNA damage stimulus; integral component of membrane; membrane